ChiR regulon
Thermotoga lettingae TMO, RegPrecise 3

Biological process: Chitobiose utilization
Effector: Chitobiose
Regulator family: ROK
Regulator locus tag: Tlet_0036
Regulog: ChiR - Thermotogales
Regulator type: Transcription factor
Regulation mode: repressor
Size: 5 genes in 1 operons
Method: comparative genomics reconstruction; positions are relative to the first gene's start codon

Regulated operons:
- chiR-cbsA-chiX-chiY-chiZ. Site: TAGTTGCAGTATGCAAGCAACTA at -39 (score 6.3). Genes: chiR (Tlet_0036): Regulator of chitobiose utilization ChiR, ROK family; cbsA (Tlet_0035): Beta-hexosaminidase (EC 3.2.1.52); chiX (Tlet_0034): Predicted chitobiose ABC transport system II, sugar-binding protein; chiY (Tlet_0033): Predicted chitobiose ABC transport system II, permease protein 1; chiZ (Tlet_0032): Predicted chitobiose ABC transport system, permease protein 2.
